# HCK (Hck proto-oncogene, Src family tyrosine kinase)

Organism: Mus musculus
Source: Phospho.ELM

Substrates and sites (1):
- Hck (Hck proto-oncogene, Src family tyrosine kinase): Y50 EPSANQKGPVYVPDPTSSSKL; Y409 GLARIIEDNEYTAREGAKFPI; PMID 10934191
